Pathway: urea degradation
Organism: Haemophilus influenzae (strain ATCC 51907 / DSM 11121 / KW20 / Rd)

Class: Nitrogen metabolism

Sub-pathway: CO(2) and NH(3) from urea (urease route)
Step 1 of 1: Urease subunit gamma, gene ureA (HI_0541), UniProt P44393, EC 3.5.1.5
  urea + 2 H2O + H(+) = hydrogencarbonate + 2 NH4(+) [RHEA:20557]
  Location: Cytoplasm
  Evidence for the pathway: by sequence model
Step 1 of 1: Urease subunit beta, gene ureB (HI_0540), UniProt P44392, EC 3.5.1.5
  urea + 2 H2O + H(+) = hydrogencarbonate + 2 NH4(+) [RHEA:20557]
  Location: Cytoplasm
  Evidence for the pathway: by sequence model
Step 1 of 1: Urease subunit alpha, gene ureC (HI_0539), UniProt P44391, EC 3.5.1.5
  urea + 2 H2O + H(+) = hydrogencarbonate + 2 NH4(+) [RHEA:20557]
  Cofactors: Ni cation
  Location: Cytoplasm
  Evidence for the pathway: by sequence model
